nicotinate degradation I

7 reactions in ModelSEED biochemistry, ordered through shared intermediates.

1. Maleate cis-trans-isomerase (rxn00803): Maleate <=> Fumarate. EC 5.2.1.1
2. maleamate amidohydrolase (rxn02523): NH3 + Maleate <=> H2O + Maleamate. EC 3.5.1.107
3. N-formylmaleamic acid amidohydrolase (rxn12748): H2O + N-Formyl maleamic acid <=> Formate + H+ + Maleamate. EC 3.5.1.106
4. nicotinate:cytochrome 6-oxidoreductase (hydroxylating) (rxn20273): H2O + Niacin + Oxidized-cytochromes <=> 2 H+ + 6-Hydroxynicotinate + Reduced-cytochromes. EC 1.17.2.1
5. 6-hydroxynicotinate,NADH:oxygen oxidoreductase (3-hydroxylating, decarboxylating) (rxn12746): NADH + O2 + 2 H+ + 6-Hydroxynicotinate => H2O + NAD + CO2 + 2,5-Dihydroxypyridine. EC 1.14.13.114
6. 2,5-dihydroxypyridine:oxygen 5,6-oxidoreductase (rxn12749): O2 + 2,5-Dihydroxypyridine => H+ + N-Formyl maleamic acid. EC 1.13.11.9
7. unnamed reaction (rxn45880): H2O + Niacin + 2 Oxidized-cytochromes <=> 2 H+ + 6-Hydroxynicotinate + 2 Reduced-cytochromes. EC 1.17.2.1

Classes: Nicotinate Degradation; Aromatic Compound Degradation; Degradation/Utilization/Assimilation

Contained in: superpathway of nicotinate degradation